Automatic matches of the figure's words to Homo sapiens gene names (unchecked): MTHFR, DHFR, HLA-DRB1, HEY, CBS
Automatic matches of the figure's words to Mus musculus gene names (unchecked): H2, thf, Mthfr, Dhfr, Cbs

Caption: Enzymes and cofactors involved in the one-carbon cycle, including methionine and folate metabolism. Dietary folate (vitamin B9) is converted into dihydrofolate (DHF) by the enzyme dihydrofolate reductase (DHFR) and is then reduced to tetrahydrofolate (THF). THF is converted to 5,10-methyleneTHF, which is converted to 5-methylTHF by the MTHFR enzyme (using vitamins B1, B2, and B3 as cofactors). 5-methylTHF is then used as a methyl donor in pyrimidine and purine synthesis and can donate a methyl group to regenerate methionine from homocysteine (Hcy); this reaction is catalysed by methionine synthase (MS) with vitamin B12 as a cofactor. This is termed remethylation. Dietary betaine from the liver can also serve as a methyl donor and participate in remethylation. Thereafter, methionine adenosyltransferase (MAT) catalyses the transfer of adenosine to methionine to generate s-adenosylmethionine (SAM), which functions in methylation reactions. SAM is then demethylated and forms s-adenosylhomocysteine (SAH), which is hydrolysed to form Hcy. Hcy can now enter the transsulfuration pathway to form cystathionine (catalysed by cystathionine beta-synthase (CBS)) and cysteine (catalysed by cystathionase). Cysteine is then used to synthesise glutathione (GSH), thereby regenerating antioxidant levels to combat damage by reactive oxygen species (ROS). Enzymes and cofactors are indicated in dark red and light green squares, respectively.
Paper: Methylenetetrahydrofolate (MTHFR), the One-Carbon Cycle, and Cardiovascular Risks. Shanel Raghubeer, et al. Nutrients. 2021 Dec;13(12):4562. PMC8703276, F1
Pathway figure: Methylenetetrahydrofolate (MTHFR), the One-Carbon Cycle, and Cardiovascular Risks
